Pathway figure: Proposed outline pathway for muraymycin biosynthesis based on the analysis of the biosynthetic gene cluster by Chen, Deng et al
Paper: PMC4902027
